CD4 T cell signaling (SBML model, repository sybila/biodivine-boolean-models) (part 2 of 3)

Publication: PMID 25538703

Caveolin-1 (CAV1) is a vital scaffold protein heterogeneously expressed in both healthy and malignant tissue. We focus on the role of CAV1 when overexpressed in T-cell leukemia. Previously, we have shown that CAV1 is involved in cell-to-cell communication, cellular proliferation, and immune synapse formation; however, the molecular mechanisms have not been elucidated. We hypothesize that the role of CAV1 in immune synapse formation contributes to immune regulation during leukemic progression, thereby warranting studies of the role of CAV1 in CD4(+) T-cells in relation to antigen-presenting cells. To address this need, we developed a computational model of a CD4(+) immune effector T-cell to mimic cellular dynamics and molecular signaling under healthy and immunocompromised conditions (i.e., leukemic conditions). Using the Cell Collective computational modeling software, the CD4(+) T-cell model was constructed and simulated under CAV1 (+/+), CAV1 (+/-), and CAV1 (-/-) conditions to produce a hypothetical immune response. This model allowed us to predict and examine the heterogeneous effects and mechanisms of CAV1 in silico. Experimental results indicate a signature of molecules involved in cellular proliferation, cell survival, and cytoskeletal rearrangement that were highly affected by CAV1 knock out. With this comprehensive model of a CD4(+) T-cell, we then validated in vivo protein expression levels. Based on this study, we modeled a CD4(+) T-cell, manipulated gene expression in immunocompromised versus competent settings, validated these manipulations in an in vivo murine model, and corroborated acute T-cell leukemia gene expression profiles in human beings. Moreover, we can model an immunocompetent versus an immunocompromised microenvironment to better understand how signaling is regulated in patients with leukemia.

- PKA [cytosol]: symbol S_113; initial 0; levels 0-1. protein kinase, cAMP-dependent, catalytic, alpha P17612
- STAT6 [cytosol]: symbol S_114; initial 0; levels 0-1. signal transducer and activator of transcription 6 P42226
- IL15R [cytosol]: symbol S_115; initial 0; levels 0-1. Interleukin 15 receptor Uniprot ID: Q13261
- IRF1 [cytosol]: symbol S_116; initial 0; levels 0-1. Interferon regulatory factor 1 Uniprot ID: P10914
- TAK1 [cytosol]: symbol S_117; initial 0; levels 0-1. mitogen-activated protein kinase kinase kinase 7 O43318
- PLCg [cytosol]: symbol S_118; initial 0; levels 0-1. phospholipase C, gamma 1 P19174
- FAK_Tyr397 [cytosol]: symbol S_119; initial 0; levels 0-1. Focal adhesion kinase 1 Uniprot ID: Q05397
- Ca2+ [cytosol]: symbol S_122; initial 0; levels 0-1. Calcium Ion
- IL18R1 [cytosol]: symbol S_123; initial 0; levels 0-1. Interleukin 18 Receptor 1 Uniprot ID: Q13478
- Cas [cytosol]: symbol S_124; initial 0; levels 0-1. Crk-associated substrate P56945
- Paxillin [cytosol]: symbol S_125; initial 0; levels 0-1. PaxillinP49023
- PI3K [cytosol]: symbol S_126; initial 0; levels 0-1. Phosphoinositide 3-kinase Q99570
- CD26 [cytosol]: symbol S_127; initial 0; levels 0-1. dipeptidyl peptidase 4 Uniprot ID: P27487
- GSK-3b [cytosol]: symbol S_128; initial 0; levels 0-1. Glycogen synthase kinase 3 beta Uniprot ID: P49841
- ERM [cytosol]: symbol S_129; initial 0; levels 0-1. ETS translocation variant 5 Uniprot ID: P41161
- IKB [cytosol]: symbol S_130; initial 0; levels 0-1. NF-kabba-B inhibitor alpha, beta Uniprot ID: P25963, Q15653
- GalphaS_R [cytosol]: symbol S_131; initial 0; levels 0-1
- SHP2 [cytosol]: symbol S_133; initial 0; levels 0-1. signaling threshold regulating transmembrane adaptor Q9Y3P8
- RUNX3 [cytosol]: symbol S_134; initial 0; levels 0-1. Runt related transcription factor 3 Uniprot ID: Q13761
- IRSp53 [cytosol]: symbol S_135; initial 0; levels 0-1. BAI1-associated protein 2 Q9UQB8
- IL12RB2 [cytosol]: symbol S_137; initial 0; levels 0-1. Interleukin 12 receptor beta chain 2 Uniprot ID: Q99665
- TCR [cytosol]: symbol S_138; initial 0; levels 0-1. T Cell Receptor A2NZL4 A2NZL7
- DAG [cytosol]: symbol S_140; initial 0; levels 0-1. Dystroglycan precursor Uniprot ID: Q14118
- CARMA1 [cytosol]: symbol S_141; initial 0; levels 0-1. Caspase recruitment domain-containing protein 11 Uniprot ID: Q9BXL7
- RAF1 [cytosol]: symbol S_142; initial 0; levels 0-1. v-raf-1 murine leukemia viral oncogene homolog 1 P04049
- JNK [cytosol]: symbol S_143; initial 0; levels 0-1. mitogen-activated protein kinase 8 interacting protein 3 Q9UPT6
- NFAT [cytosol]: symbol S_144; initial 0; levels 0-1. nuclear factor of activated T-cells calcineurin-dependent 1-4
- STAT3 [cytosol]: symbol S_146; initial 0; levels 0-1. signal transducer and activator of transcription 3 P40763
- F_Actin [cytosol]: symbol S_147; initial 0; levels 0-1. Follicular Actin Uniprot ID: P63261
- ZAP-70 [cytosol]: symbol S_149; initial 0; levels 0-1. Tyrosine Protein Kinase ZAP70 Uniprot ID: P43403
- GADD45G [cytosol]: symbol S_151; initial 0; levels 0-1. Growth arrest and DNA damage-inducible protein gamma Uniprot ID: O95257
- Cdc42 [cytosol]: symbol S_152; initial 0; levels 0-1. Cell division control protein 42 homolog Uniprot ID: P60953
- WAVE-2 [cytosol]: symbol S_153; initial 0; levels 0-1. Wiskott-Alrdich Syndrome protein family member 2 Uniprot ID: Q9Y6W5
- RASgrp [cytosol]: symbol S_154; initial 0; levels 0-1. RAS guanyl releasing protein 1 (calcium and DAG-regulated) O95267
- IL4R_HIGH [cytosol]: symbol S_157; initial 0; levels 0-1. Interleukin 4 Receptor Represents higher activity of Interleukin 4 receptor.
- FOXP3 [cytosol]: symbol S_158; initial 0; levels 0-1. Forhead box protein p3 Uniprot ID: Q9BZS1
- IL4R [cytosol]: symbol S_159; initial 0; levels 0-1. Interleukin 4 Receptor Interleukin 4 receptor is represented by Interleukin 4 receptor alpha, Glycoprotein 130, and Interleukin 2 Receptor gamma chain. UNIPROT ID: P24394, P31785, P40189
- IL21 [cytosol]: symbol S_160; initial 0; levels 0-1. Interleukin 21 Uniprot ID: Q9HBE4
- Dec2 [cytosol]: symbol S_161; initial 0; levels 0-1. Class E basic helix-loop-helix protein 41 Uniprot ID: Q9C0J9
- IL21R [cytosol]: symbol S_162; initial 0; levels 0-1. Interleukin 21 Receptor Uniprot ID: Q9HBE5
- ICOS [cytosol]: symbol S_163; initial 0; levels 0-1. Inducible T cell costimulator Uniprot ID: Q9Y6W8
- NFKB [cytosol]: symbol S_164; initial 0; levels 0-1. Nuclear factor kappa beta Uniprot ID: P19838
- TGFBR [cytosol]: symbol S_165; initial 0; levels 0-1. Transforming Growth Factor Beta Receptor Uniprot ID: Q64729
- Gads [cytosol]: symbol S_166; initial 0; levels 0-1. Grb2-related adaptor protein 2 Uniprot ID: O75791
- C3G [cytosol]: symbol S_167; initial 0; levels 0-1. Rap guanine nucleotide exchange factor (GEF) 1 Q13905
- IL23 [cytosol]: symbol S_168; initial 0; levels 0-1. Interleukin 23 Uniprot ID: Q5VWK5
- MEK3 [cytosol]: symbol S_169; initial 0; levels 0-1. mitogen-activated protein kinase 3 P27361
- AKT [cytosol]: symbol S_170; initial 0; levels 0-1. RAC-alpha serine/threonine-protein kinase Uniprot ID: P31749
- ATF2 [cytosol]: symbol S_171; initial 0; levels 0-1. Cyclic AMP-dependent transcription factor Uniprot ID: P15336
- JAK2 [cytosol]: symbol S_172; initial 0; levels 0-1. Tyrosine protein kinase JAK2 Uniprot ID: O60674
- Src [cytosol]: symbol S_173; initial 0; levels 0-1. v-src avian sarcoma (Schmidt-Ruppin A-2) viral oncogene homolog P12931
- N_WASP [cytosol]: symbol S_174; initial 0; levels 0-1. Wiskott-Aldrich Syndrome Protein Uniprot ID: P42768
- GADD45B [cytosol]: symbol S_175; initial 0; levels 0-1. Growth arrest and DNA damage inducible protein beta Uniprot ID: O75293
- IL2 [cytosol]: symbol S_176; initial 0; levels 0-1. Interleukin 2 Uniprot ID: P60568
- rac1 [cytosol]: symbol S_178; initial 0; levels 0-1. ras-related C3 botulinum toxin substrate 1 (rho family, small GTP binding protein Rac1) P63000
- RhoA [cytosol]: symbol S_179; initial 0; levels 0-1. ras homolog family member A P61586
- IL22R [cytosol]: symbol S_180; initial 0; levels 0-1. Interleukin 22 Receptor Uniprot ID: Q8N6P7, Q969J5
- CD4 [cytosol]: symbol S_181; initial 0; levels 0-1. T cell surface glycoprotein CD4 Uniprot ID: P01730
- ITAMS [cytosol]: symbol S_182; initial 0; levels 0-1. Signal transducing adaptor molecule (SH3 domain and ITAM motif) 1 Uniprot ID: H2Q1P5
- Vav [cytosol]: symbol S_183; initial 0; levels 0-1. Proto oncogene Vav Uniprot ID: P15498
- IL6R [cytosol]: symbol S_185; initial 0; levels 0-1. Interleukin 6 receptor Represents Interleukin 6 receptor alpha and glycoprotein 130. Uniprot ID: P08887,P40189
- JAK1 [cytosol]: symbol S_186; initial 0; levels 0-1. Tyrosine-protein kinase JAK1 Uniprot ID: P23458
- SOCS1 [cytosol]: symbol S_187; initial 0; levels 0-1. suppressor of cytokine signaling 1 O15524

Logical rules
- Sos [cytosol]: level 1 if S_62 = 1; otherwise 0
   inputs: Grb2 [cytosol] (activates)
   SOS is localized to the membrane by Grb2.
- Galpha_Q [cytosol]: level 1 if S_41 = 1; otherwise 0
   inputs: Galpha_QL [extracellular] (activates)
- IRAK1 [cytosol]: level 1 if S_123 = 1; otherwise 0
   inputs: IL18R1 [cytosol] (activates)
   IL-18R1 physically interacts with IRAK1 and increases its activity
- Bintegrin [cytosol]: level 1 if S_138 = 1 or S_19 = 1; otherwise 0
   inputs: TCR [cytosol] (activates), ECM [extracellular] (activates)
   Integrins are activated by ligands in the extracelluar matrix. TCR induced integrin clustering independtly activates beta integrins.
- Calcineurin [cytosol]: level 1 if S_122 = 1; otherwise 0
   inputs: Ca2+ [cytosol] (activates)
   Ca2+ released in the cytosol from IP3 signaling disrupts the inhibitory effect of calmodulin which leads to the activation of Calcineurin. [1-4]
- IFNBR [cytosol]: level 1 if S_3 = 1; otherwise 0
   inputs: IFNB_e [extracellular] (activates)
   IFNBR is activated in the presence of IFNB[1-3]
- GATA3 [cytosol]: level 1 if S_114 = 1 and not (S_48 = 1) or S_161 = 1; otherwise 0
   inputs: Dec2 [cytosol] (activates), STAT6 [cytosol] (activates), TBET [cytosol] (inhibits)
   GATA3 is the transcription factor most associated with a Th2 lineage. It is activated by STAT6, self maintained through Dec2 activation and inhibited by Tbet. [1-7]
- PDK1 [cytosol]: level 1 if S_15 = 1; otherwise 0
   inputs: PIP3_345 [cytosol] (activates)
   PDK1 is activated by PIP3_345 by recruitment.
- proliferation [cytosol]: level 1 if S_94 = 1 or S_12 = 1; otherwise 0
   inputs: proliferation [cytosol] (activates), STAT5_HIGH [cytosol] (activates)
- ERK [cytosol]: level 1 if S_82 = 1; otherwise 0
   inputs: MEK1_2 [cytosol] (activates)
   Activated Mek1/2 phosphorylates and activates Erk. [1-4]
- PIP3_345 [cytosol]: level 1 if S_126 = 1; otherwise 0
   inputs: PI3K [cytosol] (activates)
   PIP3_345 is a product generated by PI3K.
- MEK4 [cytosol]: level 1 if S_37 = 1; otherwise 0
   inputs: MEKK4 [cytosol] (activates)
   MEKK4 activates MEK4 via phosphorylation.
- SMAD3 [cytosol]: level 1 if S_165 = 1; otherwise 0
   inputs: TGFBR [cytosol] (activates)
   TGFBR activates SMAD3. [1-3]
- Cofilin [cytosol]: level 1 if not (S_88 = 1) or not (S_88 = 1); otherwise 0
   inputs: LIMK [cytosol] (inhibits)
   Cofilin is phosphorylated to it's inactive form by LIMK,
- Crk [cytosol]: level 1 if S_124 = 1 or S_125 = 1; otherwise 0
   inputs: Paxillin [cytosol] (activates), Cas [cytosol] (activates)
   Cas binds to Crk to form and active complex. Paxillin independently activates Crk via binding.
- IKKcomplex [cytosol]: level 1 if S_63 = 1 or S_97 = 1 or S_138 = 1; otherwise 0
   inputs: TCR [cytosol] (activates), NIK [cytosol] (activates), Bcl10_Carma1_MALTI [cytosol] (activates)
   The BCL10,Carma1,Malt1 complex links IKK to IKBa and NIK phosphorylates the IKK complex. [1-6]
- NOS2A [cytosol]: level 1 if S_68 = 1; otherwise 0
   inputs: CAV1_scaffold [cytosol] (activates)
   CAV1 activates NOS2A.
- IL9R [cytosol]: level 1 if S_84 = 1 or S_32 = 1; otherwise 0
   inputs: JAK3 [cytosol] (activates), IL9_e [extracellular] (activates)
   IL9_e stimulates the IL9R and JAK3 phosphorylates IL9R to activate [1-3]
- IL10 [cytosol]: level 1 if S_144 = 1 and (S_146 = 1 or S_10 = 1) and S_12 = 1; otherwise 0
   inputs: NFAT [cytosol] (activates), STAT3 [cytosol] (activates), proliferation [cytosol] (activates), GATA3 [cytosol] (activates)
   IL10 is activated by STAT3 or GATA3 in cooperation with NFAT and proliferation.
- IP3 [cytosol]: level 1 if S_118 = 1; otherwise 0
   inputs: PLCg [cytosol] (activates)
   PLCg is responsible for the production of the second messenger IP3[1-3]
- adenyl_cyclase [cytosol]: level 1 if S_131 = 1; otherwise 0
   inputs: Galpha_iR [cytosol] (inhibits), GalphaS_R [cytosol] (activates)
   Adenyl cyclase is activated by GalphaS_r and inhibited by GalphaI_r
- SLP-76 [cytosol]: level 1 if S_149 = 1 or S_166 = 1; otherwise 0
   inputs: ZAP-70 [cytosol] (activates), Gads [cytosol] (activates)
   SLP-76 is activated by Gads (via binding) or by ZAP-70 (via phosphorylation).
- Galpha12_13R [cytosol]: level 1 if S_52 = 1; otherwise 0
   inputs: alpha_13L [extracellular] (activates)
   G alpha 12/13 ligand activates the 12/13 GPCR receptor.
- JAK3 [cytosol]: level 1 if S_69 = 1; otherwise 0
   inputs: IL2R [cytosol] (activates)
   IL2R activates JAK3.
- TGFB [cytosol]: level 1 if S_158 = 1 and S_144 = 1 and S_12 = 1; otherwise 0
   inputs: FOXP3 [cytosol] (activates), NFAT [cytosol] (activates), proliferation [cytosol] (activates)
   TGFB is believed to be important to block the activation of lymphocytes and phagocytes.
- BRAF [cytosol]: level 1 if S_76 = 1; otherwise 0
   inputs: Rap1 [cytosol] (activates)
   RAP1 activates BRAF through binding. [1-3]
- was [cytosol]: level 1 if S_173 = 1; otherwise 0
   inputs: Src [cytosol] (activates)
   Src activates was via binding.
- Lck [cytosol]: level 1 if S_32 = 1 and S_30 = 1 or S_181 = 1 or S_54 = 1; otherwise 0
   inputs: JAK3 [cytosol] (activates), CD28 [cytosol] (activates), CD4 [cytosol] (activates), IL2RB [extracellular] (activates)
   Upon peptide binding, Lck associates with cytoplasmic domains of co-receptors (CD4 & CD28) that associate with TCR, becoming active. JAK3 phosphorylates Lck if Lck is bound to the activated IL2RB receptor.
- MEKK4 [cytosol]: level 1 if S_175 = 1 and S_151 = 1; otherwise 0
   inputs: GADD45B [cytosol] (activates), GADD45G [cytosol] (activates)
   Activation of MEKK4 by GADD45B is dependent on GADD45G.
- IL12RB1 [cytosol]: level 1 if S_116 = 1 or S_184 = 1; otherwise 0
   inputs: IL12_e [extracellular] (activates), IRF1 [cytosol] (activates)
   IL12RB1 binds to IL12_e and is put into a higher level by IRF1 for Interleukin 12 signaling. [1-6]
- TRAF6 [cytosol]: level 1 if S_6 = 1; otherwise 0
   inputs: IRAK1 [cytosol] (activates)
   IRAK1 activates TRAF6 via binding and translocation.
- IL4RA_HIGH [cytosol]: level 1 if S_94 = 1; otherwise 0
   inputs: STAT5_HIGH [cytosol] (activates)
   A higher level of activity from STAT5 is needed to sufficiently activate IL4RA_high. [1,2]
- RORGT [cytosol]: level 1 if S_165 = 1 and S_146 = 1 or S_42 = 1 and (S_165 = 1 or S_146 = 1); otherwise 0
   inputs: TGFBR [cytosol] (activates), STAT3 [cytosol] (activates), RORGT [cytosol] (activates)
   RORGT is thought to regulate itself after activation [2]. STAT3 and TGFBR cooperate to activate RORGT [1-4]
- STAT5 [cytosol]: level 1 if S_159 = 1 or S_66 = 1 or S_69 = 1 or S_186 = 1 or S_115 = 1 or S_36 = 1; otherwise 0
   inputs: Lck [cytosol] (activates), IL4R [cytosol] (activates), SYK [cytosol] (activates), JAK1 [cytosol] (activates), IL2R [cytosol] (activates), IL15R [cytosol] (activates)
   IL15R, IL2R, IL4R, JAK1, LCK, and SYK all activate STAT5[1-5]
- IRF4 [cytosol]: level 1 if S_10 = 1; otherwise 0
   inputs: GATA3 [cytosol] (activates)
   GATA3 activates IRF4.
- PLCb [cytosol]: level 1 if S_2 = 1; otherwise 0
   inputs: Galpha_Q [cytosol] (activates)
   Galpha Q activates PLC beta via binding.
- MEK6 [cytosol]: level 1 if S_37 = 1; otherwise 0
   inputs: MEKK4 [cytosol] (activates)
   MEKK4 activates MEK6 via phosphorylation.
- TBET [cytosol]: level 1 if S_48 = 1 and not (S_10 = 1) or S_100 = 1 and not (S_10 = 1); otherwise 0
   inputs: STAT1 [cytosol] (activates), TBET [cytosol] (activates), GATA3 [cytosol] (inhibits)
   TBET is also known as T-box 21. It is the transcription factor responsible for CD4+ T helper 1 differentiation.[1][2][3] TBET is activated by STAT1 [3] [4], is self maintained [2] [3] [4], and inhibited by GATA3 [2] [3] [4].
- IL2R_HIGH [cytosol]: level 1 if S_176 = 1 and S_4 = 1 and S_30 = 1 and S_61 = 1 or S_148 = 1 and S_4 = 1 and S_30 = 1 and S_61 = 1; otherwise 0
   inputs: CGC [extracellular] (activates), IL2 [cytosol] (activates), IL2RB [extracellular] (activates), IL2RA [cytosol] (activates), IL2_e [extracellular] (activates)
   CGC and IL2RB are needed for normal affinity responses. This node indicates the high affinity response, so IL2RA is required as well. IL2 or IL2_e can be used to activate IL2R_high. [1-3]
- CD3 [cytosol]: level 1 if S_138 = 1; otherwise 0
   inputs: TCR [cytosol] (activates)
   CD3 becomes activated upon TCR stimulation.
- IL10R [cytosol]: level 1 if S_25 = 1 and S_99 = 1 and S_145 = 1 or S_43 = 1 and S_99 = 1 and S_145 = 1; otherwise 0
   inputs: IL10 [cytosol] (activates), IL10_e [extracellular] (activates), IL10RB [extracellular] (activates), IL10RA [extracellular] (activates)
   The IL10 receptor requires subchains IL10 receptor alpha and IL10 receptor beta in order to bind Interleukin 10. [1]
- CD28 [cytosol]: level 1 if S_139 = 1 or S_13 = 1; otherwise 0
   inputs: APC [extracellular] (activates), B7 [extracellular] (activates)
   CD28 provides co-stimulatory signals to the TCR which is required for activation of T helper cells. [1]
- P38 [cytosol]: level 1 if S_47 = 1 or S_169 = 1; otherwise 0
   inputs: MEK3 [cytosol] (activates), MEK6 [cytosol] (activates)
   Dlgh1 activates mapk14 upon TCR stimulation.
- IFNG [cytosol]: level 1 if S_96 = 1 and S_87 = 1 and not (S_158 = 1 or S_146 = 1) or S_134 = 1 and S_144 = 1 and S_48 = 1 and S_12 = 1 and not (S_158 = 1 or S_146 = 1) or S_87 = 1 and S_144 = 1 and S_12 = 1 and not (S_158 = 1 or S_146 = 1) or S_111 = 1 and not (S_158 = 1 or S_146 = 1) or S_171 = 1 and not (S_158 = 1 or S_146 = 1); otherwise 0
   inputs: STAT4 [cytosol] (activates), FOXP3 [cytosol] (inhibits), HLX [cytosol] (activates), NFAT [cytosol] (activates), RUNX3 [cytosol] (activates), TBET [cytosol] (activates), ATF2 [cytosol] (activates), STAT3 [cytosol] (inhibits), proliferation [cytosol] (activates), AP1 [cytosol] (activates)
- Tyk2 [cytosol]: level 1 if S_38 = 1 and S_137 = 1; otherwise 0
   inputs: IL12RB1 [cytosol] (activates), IL12RB2 [cytosol] (activates)
   IL12RB1 activates Tyk2 if IL2RB2 is also active.
- PAK [cytosol]: level 1 if S_178 = 1 or S_107 = 1 or S_152 = 1; otherwise 0
   inputs: rac1 [cytosol] (activates), Nck [cytosol] (activates), Cdc42 [cytosol] (activates)
   PAK can be independently activated by rac1 and cdc42 via induced autophosphorylation or by recruitment by Nck.
- Ras [cytosol]: level 1 if S_154 = 1 or S_1 = 1; otherwise 0
   inputs: Sos [cytosol] (activates), RASgrp [cytosol] (activates)
   Ras is activated independently by both RASgrp and SOS.
- RhoGEF [cytosol]: level 1 if S_31 = 1 or S_95 = 1; otherwise 0
   inputs: Galpha12_13R [cytosol] (activates), FAK_576_577 [cytosol] (activates)
   RhoGEF is activated by ligand binding to the GPCR 12/13. RhoGEF is activated via binding of FAK.
- IL2RA [cytosol]: level 1 if S_164 = 1 and S_144 = 1 or S_158 = 1 and S_144 = 1 or S_44 = 1 and S_144 = 1 or S_17 = 1 and S_144 = 1; otherwise 0
   inputs: STAT5 [cytosol] (activates), FOXP3 [cytosol] (activates), NFAT [cytosol] (activates), NFKB [cytosol] (activates), SMAD3 [cytosol] (activates)
   NFAT is required at all times and needs only one of the following to activate IL2RA, FOXP3, NFKB, SMAD3,STAT5. [1-3]
- Grb2 [cytosol]: level 1 if S_78 = 1 or S_71 = 1; otherwise 0
   inputs: LAT [cytosol] (activates), Shc1 [cytosol] (activates)
- NIK [cytosol]: level 1 if S_39 = 1; otherwise 0
   inputs: TRAF6 [cytosol] (activates)
   TRAF6 associates with NIK to activated the Nf-Kb cascade.
- MLC [cytosol]: level 1 if S_104 = 1; otherwise 0
   inputs: ROCK [cytosol] (activates), PAK [cytosol] (inhibits)
   PAK negatively regulates phosphorylation of MLC, while ROCK activates MLC via phosphorylation.
- RIAM [cytosol]: level 1 if S_76 = 1; otherwise 0
   inputs: Rap1 [cytosol] (activates)
   RIAM is activated by binding to activated Rap1.
- SYK [cytosol]: level 1 if S_69 = 1; otherwise 0
   inputs: IL2R [cytosol] (activates)
   SYK is activated by associating with the IL2 receptor chain.
- IL4RA [cytosol]: level 1 if not (S_94 = 1) or not (S_94 = 1); otherwise 0
   inputs: STAT5_HIGH [cytosol] (inhibits)
   A higher level of activity from STAT5 is needed to sufficiently inactivate IL4RA. [1,2]